A KEGG ortholog group

[Functional classification]
- KEGG Orthology (KO) > Brite Hierarchies > Protein families: genetic information processing > Transcription machinery
- Transcription machinery > Eukaryotic type > RNA polymerase II system > Mediator complex > CDK-module

Name of this ortholog: mediator of RNA polymerase II transcription subunit 12, fungi type
KEGG ortholog K15163
Symbol: SRB8, MED12

[Genes in model organisms]
- Saccharomyces cerevisiae (budding yeast): SRB8
- Schizosaccharomyces pombe (fission yeast): srb8

[References]
- Larschan E and Winston F. The Saccharomyces cerevisiae Srb8-Srb11 complex functions with the SAGA complex during Gal4-activated transcription. Mol Cell Biol 25:114-23 (2005) doi:10.1128/MCB.25.1.114-123.2005
